Amino acid metabolism: Proline and Arginine metabolism in Plasmodium berghei
Subsystem of iAM_Pb448, a genome-scale metabolic model of Plasmodium berghei. It holds 1 reaction and 1 gene.
The model file names no subsystems; reactions are grouped by the subsystem or pathway that their identifiers have in BiGG, VMH, KEGG or MetaCyc, so a group may be only a fragment of its pathway.

1. Prolyl 4-hydroxylase, EC 1.14.11.2
   2-Oxoglutarate + O2 + L-Proline => Trans 4 Hydroxy L proline + CO2 + Succinate  (cytosol)
   Genes: PBANKA_142300